PEX10: pathway-derived functional interactions
Reactome functional interaction network. Organism: Homo sapiens.

- PEX10 is functionally linked, without direction, to [same complex, shared input] ACAA1, ACOT2, ACOT4, ACOT8, ACOX1, ACOX2, ACOX3, AGPS, AGXT, AMACR, BAAT, CAT, CRAT, CROT, DAO, DDO, DECR2, DHRS4, ECH1, ECI2, EHHADH, EPHX2, GNPAT, GSTK1, HACL1, HAO1, HAO2, HMGCL, HSD17B4, IDE, IDH1, LONP2, MLYCD, MPV17, NOS2, NUDT19, NUDT7, PAOX, PECR, PEX1, PEX26, PEX5, PEX6, PEX7, PHYH, PIPOX, RPS27A, SCP2, SLC27A2, TYSND1, UBA52, UBB, UBC, UBE2D1, UBE2D2, UBE2D3, ZFAND6.
- PEX10 is functionally linked, without direction, to [same complex] PEX12, PEX13, PEX14, PEX2.